Relations of Homo sapiens MIR217 in Comparative Toxicogenomics Database, through Pathway Commons
Pathway Commons computed the links between genes from records about chemicals. Many just mean that two genes share a chemical or a treatment in the cited papers.

MIR217 changes the state of IL1B [PMID 33283391]; IL6 [PMID 33283391]; TNF [PMID 33283391].
MIR217 is affected by Glucose [PMID 33283391].